Type: complex
Organism: Homo sapiens

Curated causal relations that act on it:
- NAE1 (NEDD8-activating enzyme E1 regulatory subunit) is a component of [this complex].
  Evidence (PMID 25504797; Homo sapiens): the NEDD8 E1-activating enzyme ([this complex]) is a heterodimer of APPBP1 and UBA3 corresponding to the N-terminal and C-terminal of the single polypeptide of the ubiquitin E1 respectively
- UBA3 (NEDD8-activating enzyme E1 catalytic subunit) is a component of [this complex].
  Evidence (PMID 25504797; Homo sapiens): the NEDD8 E1-activating enzyme ([this complex]) is a heterodimer of APPBP1 and UBA3 corresponding to the N-terminal and C-terminal of the single polypeptide of the ubiquitin E1 respectively

Regulated entity: NAE
Identifier: SIGNOR-C131
Members: NAE1, UBA3